Potential of ubiquitination modulation in osteosarcoma treatment
Ubiquitination in osteosarcoma: unveiling the impact on cell biology and therapeutic strategies. Jianlin Shen, et al. Cancer Biol Med. 2024 Oct 15;21(10). PMC11523277, F4

The potential of ubiquitination modulation in osteosarcoma treatment. In the context of osteosarcoma, targeting ubiquitination pathways has emerged as a promising therapeutic strategy. Recent research has yielded significant advancements in prognostic assessment, overcoming drug resistance, and inhibiting tumor development through ubiquitination-based interventions. (A) New Luteinic acid interacts with USP9X to directly target the ubiquitination and degradation of the key transcription factor, sex determining region Y box protein 2 (SOX2), significantly inhibiting osteosarcoma cell proliferation. Pyrvinium pamoate, a casein kinase 1 (CK1α) activator, promotes the ubiquitination and degradation of connexin 43 (CX43), hindering osteosarcoma metastasis. Sorafenib and remifentanil ubiquitinate and degrade RAB22A-NEOF1, blocking RAB22A-NEOF1-driven lung metastasis. Camptothecin or adriamycin treatment reduces p53 ubiquitination, stabilizing p53 protein levels, and inhibiting osteosarcoma cell proliferation. Micafungin exerts its anti-tumor effect on osteosarcoma by downregulating USP7. Adriamycin, encapsulated in nanoparticles and combined with siRNA targeting RAD18, significantly inhibits tumor growth and metastasis by reducing RAD18 expression. (B) Research has demonstrated that in osteosarcoma patients, elevated levels of ubiquitin ligases RNF4, TRIM46, TRIM28, and the deubiquitinase USP47 are associated with poor prognosis, whereas elevated levels of ubiquitin ligases HACE and FBXW7 indicate a favorable prognosis. (C) Mir-192-5p enhances the susceptibility of osteosarcoma cells to cisplatin by downregulating USP1 expression. Lamtor5-as1 increases chemosensitivity by inhibiting Nrf2 ubiquitination, leading to decreased Nrf2 transcriptional activity and disruption of the pro-survival loop in drug-resistant cells. Targeting DDRGK1 can reduce its expression and further promote Nrf2 ubiquitination, enhancing tumor drug sensitivity. RGD exosome-delivered SIRAD18 effectively silences the ubiquitin ligase RAD18, potentially enhancing anti-tumor drug activity. Inhibiting E2F1-mediated retinoic acid receptor α ubiquitination can improve drug efficacy in osteosarcoma treatment. Vertiprofen (VP), in combination with the proteasome inhibitor, MG132, simultaneously inhibits the ubiquitin-proteasome system (UPS) and enhances chemotherapy sensitivity by regulating autophagy and protein homeostasis. Inhibiting miR-146b-5p and downregulating the cell surface E3 ligase, ZNRF3, ultimately sensitizes osteosarcoma cells to chemotherapeutic drugs. The E3 ligase, FBXW7, downregulates the calcium-activated potassium channel, KCa1.1, overcoming osteosarcoma drug resistance

Candidate Homo sapiens genes, from OCR of the figure and alias matching: SOX2, RAB22A, USP7, RAD18, TRIM28, RNF4, TRIM46, FBXW7, USP1, DDRGK1, ZNRF3, E2F1
